(4-methyl-1-naphthyl)-(1-pentylindol-3-yl)methanone
Mus musculus, Comparative Toxicogenomics Database, MeSH C587938

Effects on cell and tissue processes:
- (4-methyl-1-naphthyl)-(1-pentylindol-3-yl)methanone results in increased negative regulation of locomotion involved in locomotory behavior (PMID 26875756)
